Enterobacteria phage tail tip assembly protein K
KEGG ortholog K26975
Symbol: K

Pathways
  Virion - Bacteriophage lambda (map03258)

Functional classification
  KEGG Orthology (KO) > Brite Hierarchies > Viral protein families > Viral proteins
  Viral proteins > dsDNA viruses (phages) > Escherichia phage

Genes in model organisms
  Pseudomonas aeruginosa PAO1: PA0639

References
  Katsura I. Morphogenesis of bacteriophage lambda tail. Polymorphism in the assembly of the major tail protein. J Mol Biol 107:307-26 (1976) PMID:1003470
